IMP biosynthesis via de novo pathway in Haemophilus influenzae (strain PittEE)

Class: Purine metabolism

Sub-pathway: 5-amino-1-(5-phospho-D-ribosyl)imidazole from N(2)-formyl-N(1)-(5-phospho-D-ribosyl)glycinamide
Step 2 of 2: Phosphoribosylformylglycinamidine cyclo-ligase, gene purM (CGSHiEE_04725), UniProt A5UC39, EC 6.3.3.1
  2-formamido-N(1)-(5-O-phospho-beta-D-ribosyl)acetamidine + ATP = 5-amino-1-(5-phospho-beta-D-ribosyl)imidazole + ADP + phosphate + H(+) [RHEA:23032]
  Location: Cytoplasm
  Evidence for the pathway: by sequence model

Sub-pathway: 5-amino-1-(5-phospho-D-ribosyl)imidazole-4-carboxamide from 5-amino-1-(5-phospho-D-ribosyl)imidazole-4-carboxylate
Step 1 of 2: Phosphoribosylaminoimidazole-succinocarboxamide synthase, gene purC (CGSHiEE_03420), UniProt A5UBF4, EC 6.3.2.6
  5-amino-1-(5-phospho-D-ribosyl)imidazole-4-carboxylate + L-aspartate + ATP = (2S)-2-[5-amino-1-(5-phospho-beta-D-ribosyl)imidazole-4-carboxamido]succinate + ADP + phosphate + 2 H(+) [RHEA:22628]
  Evidence for the pathway: by sequence model
